Candidate Homo sapiens genes, from OCR of the figure and alias matching: METRNL, NLRP3, GSDMD, STAT3, JAK2

Caption: Mechanism network of inflammatory regulation myokines in OA progression. This figure illustrates the signaling networks and effects of five key inflammation-regulating myokines (IL-6, IL-15, IL-10, Metrnl, and Fractalkine) in osteoarthritis (OA). Arrows (→) indicate activation or promotion, while perpendicular lines (⊥) indicate inhibition or blockade. Solid lines represent direct upstream effects, and dashed lines represent indirect downstream effects. IL-6 accelerates OA pathology by activating the JAK2/STAT3 signaling pathway, enhancing inflammatory cytokine release. IL-15 stimulates monocytes/macrophages and neutrophils to trigger pro-inflammatory factor release, creating a pro-inflammatory microenvironment. IL-10 exerts anti-inflammatory, analgesic, and chondroprotective effects as an anti-apoptotic cytokine. Metrnl alleviates chondrocyte inflammation by inhibiting the PI3K/Akt/NF-κB pathway, while exerting protective effects by blocking the NLRP3/caspase-1/GSDMD signaling pathway. Fractalkine promotes fibroblast migration and inflammatory factor release by activating MAPK (p38/JNK/ERK) and Akt signaling pathways, exacerbating inflammation and driving OA progression
Paper: Exercise-myokine relationships in osteoarthritis. Yiwen Zhang, et al. J Transl Med. 2026;24(NA). PMC13182111, F3
Pathway figure: Mechanism network of inflammatory regulation myokines in OA progression
